ACVR2B: pathway-derived functional interactions
Reactome functional interaction network. Organism: Homo sapiens.

ACVR2B acts on [activation, same complex, shared input] SMAD1, SMAD5, SMAD9.
ACVR2B acts on [catalysis] SMAD2, SMAD3.
ACVR2B is acted on by [expression control] E2F1.
ACVR2B is functionally linked, without direction, to [same complex, shared input] ACVR1B, ACVR1C, ACVRL1, BMP2, BMPR1A, BMPR1B, ENG, GDF1, GDF2, INHBB, NODAL, SMAD6, SMAD7, SMURF1, SMURF2, ZFYVE16.
ACVR2B is functionally linked, without direction, to [same complex] CFC1, CRIPTO.
ACVR2B is functionally linked, without direction, to [shared input] FKBP1A.
ACVR2B is inhibited by (-) [inhibition, same complex, shared input] INHBA, LEFTY1, LEFTY2.
ACVR2B is inhibited by (-) [inhibition, shared input] ACVR2A.
ACVR2B is inhibited by (-) [inhibition] CER1, INHA, TGFBR3.